MNXR191228: ceramide phosphoethanolamine synthase

Reaction: CMP + an N-acylsphing-4-enine 1-phosphoethanolamine = CDP-ethanolamine + an N-acylsphingosine
Not balanced or not checked.
Compounds:
- CMP (MNXM1103302; chebi:60377), C9H12N3O8P, charge -2, SMILES NC1=NC(=O)N([C@@H]2O[C@H](COP(=O)([O-])[O-])[C@@H](O)[C@H]2O)C=C1
- an N-acylsphing-4-enine 1-phosphoethanolamine (MNXM158322; chebi:73203), C21H42N2O6P*, charge 0, SMILES [*]C(=O)N[C@@H](COP(=O)([O-])OCC[NH3+])[C@H](O)/C=C/CCCCCCCCCCCCC
- CDP-ethanolamine (MNXM1103456; chebi:57876), C11H19N4O11P2, charge -1, SMILES NC1=NC(=O)N([C@@H]2O[C@H](COP(=O)([O-])OP(=O)([O-])OCC[NH3+])[C@@H](O)[C@H]2O)C=C1
- an N-acylsphingosine (MNXM1105909; metacycM:N-Acylsphingosine), C19H36NO3*, charge 0, SMILES [*]C(=O)N[C@@H](CO)[C@H](O)/C=C/CCCCCCCCCCCCC
EC numbers: 2.7.8.48 (ceramide phosphoethanolamine synthase)

The same reaction in each source database:
- MetaCyc RXN-15020: an N-acylsphingosine + CDP-ethanolamine => a sphingoethanolamine + CMP + H+
